Pathway figure: Major Anti-tumorigenic pharmacological properties of thymoquinone
Paper: Thymoquinone as a Potential Adjuvant Therapy for Cancer Treatment: Evidence from Preclinical Studies. A.G.M. Mostofa, et al. Front Pharmacol. 2017;8:295. PMC5466966, F1
Possible Homo sapiens genes, matched automatically to the figure's text: SRC, STAT3, CDK4, BCL2, MMP9

Caption: Major Anti-tumorigenic pharmacological properties of thymoquinone. TQ is a multi-targeting anticancer molecule. It prevents the formation of carcinogenic metabolites from pro-carcinogens by inhibiting CYP enzymes. By virtue of its free radical scavenging properties, TQ can inhibit ROS-mediated DNA damage induction and genetic instability and thereby prevent tumorigenesis. TQ also exhibits anti-proliferative and anti-survival effects by interfering in the MAPK/ERK pathway. In addition, TQ is found to modulate the activity of various transcription factors like NF-κB and STAT3. IKKs activates NF-κB by inducing the phosphorylation and proteasomal degradation of NF-κB inhibitor IκBa. The resulting free NF-κB (e.g., heterodimer of p65 and p50 subunits) then translocates to the nucleus and activate the transcription of various target genes that encodes numerous inflammatory mediators, pro-angiogenic factors, anti-apoptotic proteins. By targeting IKKs and thus inhibiting NF-κB activation, TQ shows anti-inflammatory, anti-angiogenic, and pro-apoptotic effects. Persistent STAT3 activity is a common feature in various malignancies. Overactive STAT3 leads to the dysregulation of immune response in tumor microenvironment by interfering in the proliferation and activation of various immune cells (e.g., NK cells, Neutrophils), maturation of DC, activation of tumor-antigen-specific CD8+ T cells, and differentiation of plasma cells. TQ has shown inhibitory effect on both the constitutive and ligand-induced activation of these transcription factors by disrupting their upstream signaling pathways, and thereby might reverse immune suppression and potentiate the efficacy of immunotherapeutic agents. ROS, Reactive oxygen species; MAPK, Mitogen-activated protein kinase; ERK 1/2, extracellular signal-regulated protein kinase 1 and 2; IKK, IκB kinases; Src, Non-receptor tyrosine kinase (Sarcoma-family kinases); JAK, Janus activated kinase; STAT3, Signal transducer and activator of transcription 3; DC, Dendritic cell; NK Cell, Natural killer cells.
